Organism: Saccharomyces cerevisiae S288C
Source: YHTP2008, clusters from affinity purification and mass spectrometry

Subunits:
- MLC1
- MLC2
- MYO1
- MYO4
- SHE2
- SHE3

Related known complex: Actin-associated motorproteins

Complex: High-throughput cluster 64